Curated chemical-gene interactions, Comparative Toxicogenomics Database
Organism: Homo sapiens

Interactions in context:
- [AKR1C1 protein co-treated with NAD] results in increased oxidation of the compound (PMID 25446855)
- AKR1C1 protein results in increased metabolism of the compound (PMID 19007763)
- AKR1C1 protein results in increased oxidation of the compound (PMID 23261716)
- dichloro(4-cymene)ruthenium(II) analog inhibits the reaction [[AKR1C1 protein co-treated with NAD] results in increased oxidation of the compound] (PMID 25446855)
- dichloro(4-cymene)ruthenium(II) inhibits the reaction [[AKR1C1 protein co-treated with NAD] results in increased oxidation of the compound] (PMID 25446855)
- Ruthenium Compounds analog inhibits the reaction [[AKR1C1 protein co-treated with NAD] results in increased oxidation of the compound] (PMID 25446855)
- [AKR1C2 protein co-treated with NAD] results in increased oxidation of the compound (PMID 25446855)
- AKR1C2 protein results in increased oxidation of the compound (PMID 23261716)
- dichloro(4-cymene)ruthenium(II) analog inhibits the reaction [[AKR1C2 protein co-treated with NAD] results in increased oxidation of the compound] (PMID 25446855)
- dichloro(4-cymene)ruthenium(II) inhibits the reaction [[AKR1C2 protein co-treated with NAD] results in increased oxidation of the compound] (PMID 25446855)
- Ruthenium Compounds analog inhibits the reaction [[AKR1C2 protein co-treated with NAD] results in increased oxidation of the compound] (PMID 25446855)
- [AKR1C3 protein co-treated with NAD] results in increased oxidation of the compound (PMID 25446855)
- AKR1C3 protein results in increased oxidation of the compound (PMID 23261716)
- dichloro(4-cymene)ruthenium(II) analog inhibits the reaction [[AKR1C3 protein co-treated with NAD] results in increased oxidation of the compound] (PMID 25446855)
- dichloro(4-cymene)ruthenium(II) inhibits the reaction [[AKR1C3 protein co-treated with NAD] results in increased oxidation of the compound] (PMID 25446855)
- Ruthenium Compounds analog inhibits the reaction [[AKR1C3 protein co-treated with NAD] results in increased oxidation of the compound] (PMID 25446855)
- [CYP1B1 protein results in increased oxidation of acenaphthene] which results in increased chemical synthesis of the compound (PMID 25642975)
- CYP2A13 protein results in increased oxidation of the compound (PMID 25642975)
- [CYP2A13 protein results in increased oxidation of acenaphthene] which results in increased chemical synthesis of the compound (PMID 25642975)
- [CYP2A6 protein results in increased oxidation of acenaphthene] which results in increased chemical synthesis of the compound (PMID 25642975)

Compound: acenaphthene-1-ol (MeSH C023723)
